Pathway figure: Sequestosome 1/p62: A multitasker in the regulation of malignant tumor aggression (Review)
Paper: Sequestosome 1/p62: A multitasker in the regulation of malignant tumor aggression (Review). Jinlong Tang, et al. Int J Oncol. 2021 Oct;59(4):77. PMC8425587, F5
Automatic matches of the figure's words to Homo sapiens gene names (unchecked): SQSTM1, MTOR, ECSIT, TRAF6, TNF, KEAP1

Caption: Molecular mechanisms of SQSTM1/p62 in regulating lung cancer. Nickel exposure may cause SQSTM1/p62 degradation through the mTOR/ULK1/Beclin1 pathway, and it upregulates p62 expression by stimulating the TNF/NF-κB/SQSTM1/p62 positive feedback loop. Additionally, when exposed to different drugs, such as cisplatin, arsenic, cadmium, isodeoxyelephantopin and TLR4, SQSTM1/p62 expression is observed to be increased in lung cancer cells, where it may directly interact with TRAF6, KEAP1, Beclin1 and ECSIT through its TB and KIR domains to form two distinct positive feedback loops: SQSTM1/p62/TRAF6/mTORC1/NF-κB and SQSTM1/p62/KEAP1/NRF2. These feedback loops promote the expression of SQSTM1/p62, HO-1 and BCL2/BCL-xL. Therefore, the end result of the combined effects of these positive feedback loops with SQSTM1/p62 at their core is the promotion of lung cancer cell proliferation, malignant transformation and chemoresistance. TRAF6, TNF receptor-associated factor 6; TB, TRAF6-binding domain; KIR, KEAP1-interacting region; ECSIT, evolutionarily conserved signaling intermediate in Toll pathways; SQSTM1, sequestosome 1; ULK1, Unc-51 like autophagy activating kinase; TLR4, toll-like receptor 4; KEAP1, Kelch-like ECH-associated protein 1; HO-1, heme oxygenase 1.
